Relations of Homo sapiens NSG2 in Comparative Toxicogenomics Database, through Pathway Commons

NSG2 is affected by benzo[a]pyrene [PMID 17879257]; uranium atom [PMID 15672453]; valproic acid [PMID 29154799].